Menaquinone biosynthesis in Listeria innocua serovar 6a (strain ATCC BAA-680 / CLIP 11262)

Class: Quinol/quinone metabolism

Member: o-succinylbenzoate synthase, gene menC (lin2664), UniProt Q927X3, EC 4.2.1.113, 5.1.1.-
  (1R,6R)-6-hydroxy-2-succinyl-cyclohexa-2,4-diene-1-carboxylate = 2-succinylbenzoate + H2O [RHEA:10196] PMID:24872444
  Cofactors: a divalent metal cation
  Function: Converts 2-succinyl-6-hydroxy-2,4-cyclohexadiene-1-carboxylate (SHCHC) to 2-succinylbenzoate (OSB) (PubMed:24872444). Also acts as a N-succinylamino acid racemase (NSAR) that catalyzes the racemization of N-succinyl-L-phenylglycine (PubMed:24872444). L.innocua has the menaquinone synthesis pathway, indicating that the species requires OSBS activity. However, the NSAR/OSBS is not encoded in the menaquinone operon, raising the possibility that both NSAR and OSBS are biological functions (PubMed:24872444).
  Evidence for the pathway: by sequence model
Member: 2-succinyl-5-enolpyruvyl-6-hydroxy-3-cyclohexene-1-carboxylate synthase, gene menD (lin1783), UniProt Q92AY5, EC 2.2.1.9
  isochorismate + 2-oxoglutarate + H(+) = 5-enolpyruvoyl-6-hydroxy-2-succinyl-cyclohex-3-ene-1-carboxylate + CO2 [RHEA:25593]
  Cofactors: Mg(2+), Mn(2+), thiamine diphosphate
  Evidence for the pathway: by sequence model
Member: 2-succinylbenzoate--CoA ligase, gene menE (lin1780), UniProt Q92AY8, EC 6.2.1.26
  2-succinylbenzoate + ATP + CoA = 2-succinylbenzoyl-CoA + AMP + diphosphate [RHEA:17009]
  Function: Converts 2-succinylbenzoate (OSB) to 2-succinylbenzoyl-CoA (OSB-CoA).
  Evidence for the pathway: by sequence model

Sub-pathway: menaquinol from 1,4-dihydroxy-2-naphthoate
Step 2 of 2: Demethylmenaquinone methyltransferase, gene menG (lin2045), UniProt P67056, EC 2.1.1.163
  a 2-demethylmenaquinol + S-adenosyl-L-methionine = a menaquinol + S-adenosyl-L-homocysteine + H(+) [RHEA:42640]
  Evidence for the pathway: by sequence model
